# 1-O-(1Z-alkenyl)-sn-glycero-3-phosphoethanolamine

SwissLipids class SLM:000000904.
Abbreviation: LPE(P-)
Synonyms: Lysophosphatidylethanolamine (P-)
Parent class: 1-O-(alk-1-enyl)-glycero-3-phosphoethanolamine
Formula: C7H15NO6PR
SMILES: [NH3+]CCOP([O-])(=O)OC[C@H](O)COC=C/[*]
ChEBI: CHEBI:77288
Lipid structures in the class: 18
PMIDs: 10085103, 18287005, 18458083, 21515882